SATTLER_VTE2/WT-1D_UP
Arabidopsis thaliana, PlantGSEA

Increased in expression  in vte2 relative to wild-type at 1 day. (Table  S1 PubmedID:17194769)

Tocopherols (vitamin E) are lipophilic antioxidants that are synthesized by all plants and are particularly abundant in seeds. Two tocopherol-deficient mutant loci in Arabidopsis thaliana were used to examine the functions of tocopherols in seedlings: vitamin e1 (vte1), which accumulates the pathway intermediate 2,3-dimethyl-5-phytyl-1,4-benzoquinone (DMPBQ); and vte2, which lacks all tocopherols and pathway intermediates. Only vte2 displayed severe seedling growth defects, which corresponded with massively increased levels of the major classes of nonenzymatic lipid peroxiDation products: hydroxy fatty acids, malondialdehyde, and phytoprostanes. In the absence of pathogens, the phytoalexin camalexin accumulated in vte2 seedlings to levels 100-fold higher than in wild-type or vte1 seedlings. Similarly, gene expression profiling in wild-type, vte1, and vte2 seedlings indicated that increased levels of nonenzymatic lipid peroxiDation in vte2 corresponded to increased expression of many defense-related genes, which were not induced in vte1. Both biochemical and transcriptional analyses of vte2 seedlings indicate that nonenzymatic lipid peroxiDation plays a significant role in modulating plant defense responses. Together, these results establish that tocopherols in wild-type plants or DMPBQ in vte1 plants limit nonenzymatic lipid peroxiDation during germination and early seedling development, thereby preventing the inappropriate activation of transcriptional and biochemical defense responses.

Authors: Liming Lai and Xijin Ge
Collection: Literature

Genes (21):
- AT5G39410 (Saccharopine dehydrogenase)
- PDF1.4 (defensin-like protein)
- WRKY48 (WRKY DNA-binding protein 48)
- AT3G51660 (Tautomerase/MIF superfamily protein)
- AT4G22730 (Leucine-rich repeat protein kinase family protein)
- DREB19 (Integrase-type DNA-binding superfamily protein)
- AT5G10695 (methionyl-tRNA synthetase)
- AT4G15620 (Uncharacterized protein family (UPF0497))
- AT3G10930 (uncharacterized protein)
- HSP90.1 (heat shock-like protein)
- ChlAKR (NAD(P)-linked oxidoreductase superfamily protein)
- bHLH39 (basic helix-loop-helix (bHLH) DNA-binding superfamily protein)
- BCB (blue-copper-binding protein)
- GSTU1 (glutathione S-transferase TAU 1)
- AT2G32190 (cysteine-rich/transmembrane domain A-like protein)
- AT5G22580 (Stress responsive A/B Barrel Domain-containing protein)
- TI1 (trypsin inhibitor protein 1)
- AT1G59860 (HSP20-like chaperones superfamily protein)
- AT2G32210 (cysteine-rich/transmembrane domain A-like protein)
- PMZ (zinc finger (AN1-like) family protein)
- UGT74E2 (Uridine diphosphate glycosyltransferase 74E2)
